9-cis-retinal
Mus musculus, Comparative Toxicogenomics Database, MeSH C031390

9-cis-retinal results in increased expression of mRNA:
- Cyp3a11 (PMID 19686701)

Interactions in context:
- RDH9 protein results in increased chemical synthesis of 9-cis-retinal (PMID 17270348)

Effects on cell and tissue processes:
- [9-cis-retinal results in increased cellular response to high light intensity] which results in increased calcium ion import across plasma membrane, in Photoreceptor Cells, Cell Line (PMID 24519941)
- Sulfaphenazole inhibits the reaction [[9-cis-retinal results in increased cellular response to high light intensity] which results in increased calcium ion import across plasma membrane], in Photoreceptor Cells, Cell Line (PMID 24519941)
- [9-cis-retinal results in increased cellular response to high light intensity] which results in increased cell death, in Photoreceptor Cells, Cell Line (PMID 24519941)
- Apazone inhibits the reaction [[9-cis-retinal results in increased cellular response to high light intensity] which results in increased cell death], in Photoreceptor Cells, Cell Line (PMID 24519941)
- Apomorphine inhibits the reaction [[9-cis-retinal results in increased cellular response to high light intensity] which results in increased cell death], in Photoreceptor Cells, Cell Line (PMID 24519941)
- Bupropion inhibits the reaction [[9-cis-retinal results in increased cellular response to high light intensity] which results in increased cell death], in Photoreceptor Cells, Cell Line (PMID 24519941)
- Chloramphenicol inhibits the reaction [[9-cis-retinal results in increased cellular response to high light intensity] which results in increased cell death], in Photoreceptor Cells, Cell Line (PMID 24519941)
- Colchicine inhibits the reaction [[9-cis-retinal results in increased cellular response to high light intensity] which results in increased cell death], in Photoreceptor Cells, Cell Line (PMID 24519941)
- CYP2C55 mutant form inhibits the reaction [[9-cis-retinal results in increased cellular response to high light intensity] which results in increased cell death], in Photoreceptor Cells, Cell Line (PMID 24519941)
- Dantrolene inhibits the reaction [[9-cis-retinal results in increased cellular response to high light intensity] which results in increased cell death], in Photoreceptor Cells, Cell Line (PMID 24519941)
- Dapsone inhibits the reaction [[9-cis-retinal results in increased cellular response to high light intensity] which results in increased cell death], in Photoreceptor Cells, Cell Line (PMID 24519941)
- Dexamethasone inhibits the reaction [[9-cis-retinal results in increased cellular response to high light intensity] which results in increased cell death], in Photoreceptor Cells, Cell Line (PMID 24519941)
- Diazoxide inhibits the reaction [[9-cis-retinal results in increased cellular response to high light intensity] which results in increased cell death], in Photoreceptor Cells, Cell Line (PMID 24519941)
- Dibucaine inhibits the reaction [[9-cis-retinal results in increased cellular response to high light intensity] which results in increased cell death], in Photoreceptor Cells, Cell Line (PMID 24519941)
- Ethosuximide inhibits the reaction [[9-cis-retinal results in increased cellular response to high light intensity] which results in increased cell death], in Photoreceptor Cells, Cell Line (PMID 24519941)
- fenbufen inhibits the reaction [[9-cis-retinal results in increased cellular response to high light intensity] which results in increased cell death], in Photoreceptor Cells, Cell Line (PMID 24519941)
- Fendiline inhibits the reaction [[9-cis-retinal results in increased cellular response to high light intensity] which results in increased cell death], in Photoreceptor Cells, Cell Line (PMID 24519941)
- Gemfibrozil inhibits the reaction [[9-cis-retinal results in increased cellular response to high light intensity] which results in increased cell death], in Photoreceptor Cells, Cell Line (PMID 24519941)
- Gentamicins inhibits the reaction [[9-cis-retinal results in increased cellular response to high light intensity] which results in increased cell death], in Photoreceptor Cells, Cell Line (PMID 24519941)
- Griseofulvin inhibits the reaction [[9-cis-retinal results in increased cellular response to high light intensity] which results in increased cell death], in Photoreceptor Cells, Cell Line (PMID 24519941)
- Guanfacine inhibits the reaction [[9-cis-retinal results in increased cellular response to high light intensity] which results in increased cell death], in Photoreceptor Cells, Cell Line (PMID 24519941)
- halofantrine inhibits the reaction [[9-cis-retinal results in increased cellular response to high light intensity] which results in increased cell death], in Photoreceptor Cells, Cell Line (PMID 24519941)
- Indapamide inhibits the reaction [[9-cis-retinal results in increased cellular response to high light intensity] which results in increased cell death], in Photoreceptor Cells, Cell Line (PMID 24519941)
- Isoniazid inhibits the reaction [[9-cis-retinal results in increased cellular response to high light intensity] which results in increased cell death], in Photoreceptor Cells, Cell Line (PMID 24519941)
- Ketoconazole inhibits the reaction [[9-cis-retinal results in increased cellular response to high light intensity] which results in increased cell death], in Photoreceptor Cells, Cell Line (PMID 24519941)
- Khellin inhibits the reaction [[9-cis-retinal results in increased cellular response to high light intensity] which results in increased cell death], in Photoreceptor Cells, Cell Line (PMID 24519941)
- mefexamide inhibits the reaction [[9-cis-retinal results in increased cellular response to high light intensity] which results in increased cell death], in Photoreceptor Cells, Cell Line (PMID 24519941)
- Methiothepin inhibits the reaction [[9-cis-retinal results in increased cellular response to high light intensity] which results in increased cell death], in Photoreceptor Cells, Cell Line (PMID 24519941)
- Metoclopramide inhibits the reaction [[9-cis-retinal results in increased cellular response to high light intensity] which results in increased cell death], in Photoreceptor Cells, Cell Line (PMID 24519941)
- Minocycline inhibits the reaction [[9-cis-retinal results in increased cellular response to high light intensity] which results in increased cell death], in Photoreceptor Cells, Cell Line (PMID 24519941)
- Moricizine inhibits the reaction [[9-cis-retinal results in increased cellular response to high light intensity] which results in increased cell death], in Photoreceptor Cells, Cell Line (PMID 24519941)
- naftopidil inhibits the reaction [[9-cis-retinal results in increased cellular response to high light intensity] which results in increased cell death], in Photoreceptor Cells, Cell Line (PMID 24519941)
- Nocodazole inhibits the reaction [[9-cis-retinal results in increased cellular response to high light intensity] which results in increased cell death], in Photoreceptor Cells, Cell Line (PMID 24519941)
- Pergolide inhibits the reaction [[9-cis-retinal results in increased cellular response to high light intensity] which results in increased cell death], in Photoreceptor Cells, Cell Line (PMID 24519941)
- phensuximide inhibits the reaction [[9-cis-retinal results in increased cellular response to high light intensity] which results in increased cell death], in Photoreceptor Cells, Cell Line (PMID 24519941)
- Pindolol inhibits the reaction [[9-cis-retinal results in increased cellular response to high light intensity] which results in increased cell death], in Photoreceptor Cells, Cell Line (PMID 24519941)
- Piroxicam inhibits the reaction [[9-cis-retinal results in increased cellular response to high light intensity] which results in increased cell death], in Photoreceptor Cells, Cell Line (PMID 24519941)
- Santonin inhibits the reaction [[9-cis-retinal results in increased cellular response to high light intensity] which results in increased cell death], in Photoreceptor Cells, Cell Line (PMID 24519941)
- Sulfaphenazole inhibits the reaction [[9-cis-retinal results in increased cellular response to high light intensity] which results in increased cell death], in Photoreceptor Cells, Cell Line (PMID 24519941)
- Tetracaine inhibits the reaction [[9-cis-retinal results in increased cellular response to high light intensity] which results in increased cell death], in Photoreceptor Cells, Cell Line (PMID 24519941)
- Tetracycline inhibits the reaction [[9-cis-retinal results in increased cellular response to high light intensity] which results in increased cell death], in Photoreceptor Cells, Cell Line (PMID 24519941)
- Triamcinolone inhibits the reaction [[9-cis-retinal results in increased cellular response to high light intensity] which results in increased cell death], in Photoreceptor Cells, Cell Line (PMID 24519941)
- 9-cis-retinal results in increased cellular response to high light intensity, in Photoreceptor Cells, Cell Line (PMID 24519941)
- [9-cis-retinal results in increased cellular response to high light intensity] which results in increased secretion of Arachidonic Acid, in Photoreceptor Cells, Cell Line (PMID 24519941)
